Reaction: tetradecanoyl-CoA (MNXM1104283) + 1-tetradecanoyl-sn-glycero-3-phosphoethanolamine (MNXM1369092) = CoA (MNXM727276) + Phosphatidylethanolamine (ditetradecanoyl, n-C14:0) (MNXM733473)
Mass and charge balanced.
Compounds:
- tetradecanoyl-CoA (MNXM1104283; chebi:57385), C35H58N7O17P3S, charge -4, SMILES CCCCCCCCCCCCCC(=O)SCCNC(=O)CCNC(=O)[C@H](O)C(C)(C)COP(=O)([O-])OP(=O)([O-])OC[C@H]1O[C@@H](N2C=NC3=C2N=CN=C3N)[C@H](O)[C@@H]1OP(=O)([O-])[O-]
- 1-tetradecanoyl-sn-glycero-3-phosphoethanolamine (MNXM1369092; chebi:84299), C19H40NO7P, charge 0, SMILES CCCCCCCCCCCCCC(=O)OC[C@@H](O)COP(=O)([O-])OCC[NH3+]
- CoA (MNXM727276; chebi:57287), C21H32N7O16P3S, charge -4, SMILES CC(C)(COP(=O)([O-])OP(=O)([O-])OC[C@H]1O[C@@H](N2C=NC3=C2N=CN=C3N)[C@H](O)[C@@H]1OP(=O)([O-])[O-])[C@@H](O)C(=O)NCCC(=O)NCCS
- Phosphatidylethanolamine (ditetradecanoyl, n-C14:0) (MNXM733473; biggM:pe140), C33H66NO8P, charge 0, SMILES CCCCCCCCCCCCCC(=O)OCC(COP(=O)([O-])OCC[NH3+])OC(=O)CCCCCCCCCCCCC

The same reaction in each source database:
- BiGG: Coenzyme A + Phosphatidylethanolamine (ditetradecanoyl, n-C14:0) = Tetradecanoyl-CoA (n-C14:0CoA) + 1-Acyl-sn-glycero-3-phosphoethanolamine (n-C14:0)

Names: 2-lysophosphatidylethanolamine O-acyl transferase (14:0/14:0)

Source identifiers: BiGG LPEAT_MYRS_MYRS_sn2_c
MetaNetX MNXR159400
